Organism: Shewanella sp. (strain ANA-3)

Sub-pathway: 5-aminolevulinate from L-glutamyl-tRNA(Glu)
Step 1 of 2: Glutamyl-tRNA reductase, gene hemA (Shewana3_0768), UniProt A0KT87, EC 1.2.1.70
  (S)-4-amino-5-oxopentanoate + tRNA(Glu) + NADP(+) = L-glutamyl-tRNA(Glu) + NADPH + H(+) [RHEA:12344]
  Evidence for the pathway: by sequence model
Step 2 of 2: Glutamate-1-semialdehyde 2,1-aminomutase, gene hemL (Shewana3_3071), UniProt A0KZS6, EC 5.4.3.8
  (S)-4-amino-5-oxopentanoate = 5-aminolevulinate [RHEA:14265]
  Cofactors: pyridoxal 5'-phosphate
  Location: Cytoplasm
  Evidence for the pathway: by sequence model

Sub-pathway: coproporphyrinogen-III from 5-aminolevulinate
Step 2 of 4: Porphobilinogen deaminase, gene hemC (Shewana3_0386), UniProt A0KS60, EC 2.5.1.61
  4 porphobilinogen + H2O = hydroxymethylbilane + 4 NH4(+) [RHEA:13185]
  Cofactors: dipyrromethane
  Evidence for the pathway: by sequence model
Step 4 of 4: Uroporphyrinogen decarboxylase, gene hemE (Shewana3_0435), UniProt A0KSA9, EC 4.1.1.37
  uroporphyrinogen III + 4 H(+) = coproporphyrinogen III + 4 CO2 [RHEA:19865]
  Location: Cytoplasm
  Function: Catalyzes the decarboxylation of four acetate groups of uroporphyrinogen-III to yield coproporphyrinogen-III.
  Evidence for the pathway: by sequence model

Sub-pathway: protoporphyrinogen-IX from coproporphyrinogen-III (O2 route)
Step 1 of 1: Oxygen-dependent coproporphyrinogen-III oxidase, gene hemF (Shewana3_0041), UniProt A0KR67, EC 1.3.3.3
  coproporphyrinogen III + O2 + 2 H(+) = protoporphyrinogen IX + 2 CO2 + 2 H2O [RHEA:18257]
  Cofactors: a divalent metal cation
  Location: Cytoplasm
  Evidence for the pathway: by sequence model

Pathway: protoporphyrin-IX biosynthesis (porphyrin-containing compound metabolism) in Shewanella sp. (strain ANA-3).
